Curated chemical-gene interactions, Comparative Toxicogenomics Database
Organism: Homo sapiens

Interactions in context:
- SLC4A4 protein results in increased transport of the compound (PMID 18614622)

Effects on cell and tissue processes:
- the compound results in increased regulation of heart rate, in Cardiovascular System (PMID 236705)
- [the compound co-treated with Halothane] results in increased vasodilation, in Cardiovascular System (PMID 236705)

Compound: Sodium Bicarbonate (MeSH D017693)
